An enzyme

Reaction
  a 2'-deoxyribonucleoside 5'-triphosphate + DNAn = diphosphate + DNAn+1

Reactions in KEGG
  Deoxynucleoside triphosphate + DNA(n) <=> Diphosphate + DNA(n+1) (R00379)

Substrates
  2'-deoxyribonucleoside 5'-triphosphate; DNAn

Products
  diphosphate; DNAn+1

The enzyme described above: RNA-directed DNA polymerase
EC 2.7.7.49
Class: Transferases > Transferring phosphorus-containing groups > Nucleotidyltransferases
Systematic name: 2'-deoxyribonucleoside-5'-triphosphate:DNA deoxynucleotidyltransferase (RNA-directed)
Also called: DNA nucleotidyltransferase (RNA-directed); reverse transcriptase; revertase; RNA-dependent deoxyribonucleate nucleotidyltransferase; RNA revertase; RNA-dependent DNA polymerase; RNA-instructed DNA polymerase; RT

Comment
  Catalyses RNA-template-directed extension of the 3'- end of a DNA strand by one deoxynucleotide at a time. Cannot initiate a chain de novo. Requires an RNA or DNA primer. DNA can also serve as template. See also EC 2.7.7.7 DNA-directed DNA polymerase.

Orthologs
  RNA-directed DNA polymerase (ltrA, K00986)
  HTLV-1 reverse transcriptase / ribonuclease H (RT, K25055)
  Hepadnaviridae DNA polymerase / reverse transcriptase / ribonuclease H (P, K21037)
  HIV-1 reverse transcriptase / ribonuclease H (RT, K24802)
  Bordetella phage reverse transcriptase (brt, K21038)
  telomerase reverse transcriptase (TERT, EST2, K11126): human TERT; budding yeast EST2; Arabidopsis TERT

History
  EC 2.7.7.49 created 1981, modified 1982

References
  Baltimore D. RNA-dependent DNA polymerase in virions of RNA tumour viruses. Nature 226:1209-11 (1970) PMID:4316300
  Temin HM and Mizutani S. RNA-dependent DNA polymerase in virions of Rous sarcoma virus. Nature 226:1211-3 (1970) PMID:4316301
